# Chlorhexidine
KEGG drug group DG00001

## Members
  D07668  Chlorhexidine (INN)
  D00858  Chlorhexidine gluconate (JP17/USP)  <JP/US>
  D01345  Chlorhexidine hydrochloride (JP17/USP)
  D03463  Chlorhexidine phosphanilate (USAN)
  D07669  Chlorhexidine acetate (USP)

## Comment
  ATC code: A01AB03 B05CA02 D08AC02 D09AA12 R02AA05 S01AX09 S02AA09 S03AA04
